MNXR167428: reaction in the MetaNetX namespace

Reaction: reduced [NADPH--hemoprotein reductase] (MNXM1090405) + O2 (MNXM735438) + 19-hydroxyandrost-4-ene-3,17-dione (MNXM90384) = oxidized [NADPH--hemoprotein reductase] (MNXM1090406) + 19-oxo-androst-4-ene-3,17-dione (MNXM733932) + 2 H2O (WATER)
Not balanced or not checked.
Compounds:
- reduced [NADPH--hemoprotein reductase] (MNXM1090405; rheaG:11964)
- O2 (MNXM735438; chebi:15379), O2, charge 0, SMILES O=O
- 19-hydroxyandrost-4-ene-3,17-dione (MNXM90384; chebi:27576), C19H26O3, charge 0, SMILES C[C@]12CC[C@H]3[C@@H](CCC4=CC(=O)CC[C@@]43CO)[C@@H]1CCC2=O
- oxidized [NADPH--hemoprotein reductase] (MNXM1090406; rheaG:11965)
- 19-oxo-androst-4-ene-3,17-dione (MNXM733932; chebi:799), C19H24O3, charge 0, SMILES C[C@]12CC[C@H]3[C@@H](CCC4=CC(=O)CC[C@@]43C=O)[C@@H]1CCC2=O
- H2O (WATER; mnx:WATER), H2O, charge 0, SMILES [H]O[H]

The same reaction in each source database:
- Rhea 38203: 19-hydroxyandrost-4-ene-3,17-dione + reduced [NADPH--hemoprotein reductase] + O2 = 19-oxo-androst-4-ene-3,17-dione + oxidized [NADPH--hemoprotein reductase] + 2 H2O + H(+)
